# CAZyme families acting on cellulose;chitin;xylan

Family to substrate map curated by dbCAN from CAZy.

CBM2: Modules of approx. 100 residues and which are found in a large number of bacterial enzymes. The cellulose-binding function has been demonstrated in many cases. Several of these modules have been shown to also bind chitin or xylan.; acts on cellulose, chitin, xylan